Reaction: [glutaredoxin]-dithiol (MNXM1090218) + a hydroperoxide (MNXM3335) = [glutaredoxin]-disulfide (MNXM1090219) + an alcohol + H2O (WATER)
Not balanced or not checked.
Compounds:
- [glutaredoxin]-dithiol (MNXM1090218; rheaG:10729)
- a hydroperoxide (MNXM3335; chebi:35924), H4O2*, charge 0, SMILES [H]OO[*]([H])([H])[H]
- [glutaredoxin]-disulfide (MNXM1090219; rheaG:10730)
- an alcohol (named as in the source reaction)
- H2O (WATER; mnx:WATER), H2O, charge 0, SMILES [H]O[H]

The same reaction in each source database:
- Rhea: [glutaredoxin]-dithiol + a hydroperoxide = [glutaredoxin]-disulfide + an alcohol + H2O

Names: glutaredoxin-dependent peroxiredoxin
EC numbers: 1.11.1.25 (glutaredoxin-dependent peroxiredoxin)
Source identifiers: Rhea 62624
MetaNetX MNXR171841
